Methanobacterium thermoautotrophicum biosynthetic metabolism (MetaCyc pathway; reactions matched in BKMS-react)

1. ATP + pyruvate + HCO3- + H+ = ADP + phosphate + oxaloacetate
   enzyme: pyruvate carboxylase (EC 6.4.1.1) [Homo sapiens PC; Mus musculus Pc; Saccharomyces cerevisiae S288C PYC1, PYC2; Bacillus subtilis subsp. subtilis str. 168 pyc]
   note: intermediate (carboxybiotin-[enzyme]); natural substrates
   ids: KEGG R00344; MetaCyc PYRUVATE-CARBOXYLASE-RXN; SABIO-RK 105; BRENDA BR153
2. phosphate + oxaloacetate = phosphoenolpyruvate + HCO3-
   enzyme: phosphoenolpyruvate carboxylase (EC 4.1.1.31) [Escherichia coli K-12 ppc; Arabidopsis thaliana PPC1, PPC2, PPC3, PPC4]
   note: natural substrates
   ids: MetaCyc PEPCARBOX-RXN; BRENDA BR290
Gene names in square brackets are Swiss-Prot proteins with that EC number.